Curated chemical-gene interactions, Comparative Toxicogenomics Database
Organism: Homo sapiens

Interactions in context:
- Cocaine inhibits the reaction [SLC6A3 protein results in increased uptake of the compound] (PMID 33785354)
- SLC6A3 protein results in increased uptake of the compound (PMID 33785354)
- Cocaine inhibits the reaction [SLC6A4 protein results in increased uptake of the compound] (PMID 33785354)
- SLC6A4 protein results in increased uptake of the compound (PMID 33785354)

Compound: 4-(4-(dimethylamino)phenyl)-1-methylpyridinium (MeSH C572632)
